cyclohexanone
Rattus norvegicus, Comparative Toxicogenomics Database, MeSH C036468

Interactions in context:
- cyclohexanone promotes the reaction [2-dichlorobenzene results in increased activity of GLUD1 protein] (PMID 2554539)
